Possible Homo sapiens genes, matched automatically to the figure's text: GSDMC, STAT3, TRADD, FADD, GSDME, GSDMA, GZMB, GZMA, GSDMB, ULK1, GSDMD, NLRP3

Caption: GSDM Proteins as Convergent Executors of Pyroptosis to Potentiate Cancer Immunotherapy. The Gasdermin (GSDM) protein family serves as a central executioner that converts diverse cytotoxic signals into pyroptosis, thereby reshaping the tumor-immune microenvironment and potentiating immune checkpoint blockade. This schematic underscores the pivotal role of GSDM proteins (GSDMA–E) in transforming distinct tumor cell death stimuli into immunogenic pyroptosis, a process essential for initiating robust antitumor immunity. Specific upstream signals selectively engage individual GSDM members: GSDMC/E: Apoptosis-to-pyroptosis switch: Hypoxia (via HIF-1α/STAT3) or chemotherapy/radiotherapy upregulates GSDMC expression. TNF-α/TNFR signaling activates caspase-8 to cleave GSDMC, while chemotherapy induces caspase-3–mediated cleavage of GSDME-collectively diverting apoptotic signaling toward lytic, immunostimulatory pyroptotic death. GSDMA/B: Lymphocyte-mediated killing: Cytotoxic T cells and NK cells deliver granzymes (GzmA/B) through perforin to directly cleave GSDMB, triggering pyroptosis in target cells. GSDMA can also be activated under conditions of cellular stress, contributing to immune-mediated tumor clearance. GSDMD: Canonical inflammasome pathway: Pathogen- or damage-associated molecular patterns (PAMPs/DAMPs) activate NLRP3 and related inflammasomes, leading to caspase-1 activation and proteolytic cleavage of GSDMD. Upon cleavage, GSDM-N-terminal fragments oligomerize and insert into the plasma membrane to form functional pores, resulting in cell swelling, osmotic lysis, and the release of DAMPs, IL-1β, IL-18, and tumor antigens. This cascade establishes a pro-inflammatory and immunostimulatory tumor microenvironment. Released antigens are taken up by dendritic cells (DCs), which mature and prime tumor-specific cytotoxic T cells. However, this inflammatory response frequently drives adaptive immune resistance, including PD-L1 upregulation on tumor cells. Combining pyroptosis-inducing therapies—targeting any GSDM member—with PD-1/PD-L1 blockade effectively counteracts this feedback inhibition, unleashing potent and sustained T-cell responses and yielding synergistic antitumor efficacy. Conclusion: The GSDM family functions as a critical signaling nexus that integrates multiple cytotoxic inputs into a unified pathway of immunogenic cell death. Harnessing this mechanism represents a powerful therapeutic strategy to overcome tumor immune evasion and enhance the potency of cancer immunotherapy
Paper: The molecular mechanisms of pyroptosis and its implications in tumor immunotherapy. Guangrui Chen, et al. Mol Cancer. 2026;25(NA). PMC12973759, F1
Pathway figure: GSDM Proteins as Convergent Executors of Pyroptosis to Potentiate Cancer Immunotherapy
